Gout or Kelley-Seegmiller Syndrome
Source: PathBank, through Pathway Commons. Organism: Homo sapiens.
These relations were computed from reaction records, so a cited paper may support only one of the underlying steps.

Network:
ADCY2 changes the state of PRKAR1A, PRKAR1B, PRKAR2A, PRKAR2B [PMID 1677768, 2001286, 2114169, 3104109, 6328915, 7589461 and 23 more].
GNAS changes the state of PRKAR1A, PRKAR1B [PMID 1677768, 2001286, 2114169, 3104109, 6328915, 7589461 and 26 more]; PRKAR2A, PRKAR2B [PMID 1677768, 2001286, 2114169, 3104109, 6328915, 7589461 and 23 more].
ADA catalyses a step that precedes the step catalysed by AMPD1, GMPS, NT5C2; GMPR [PMID 6947796, 12381379]; PNP [PMID 114517, 1384322, 2104852, 3029074, 3182793, 6087295 and 7 more].
Each of ADCY2, GNAS catalyses a step that precedes the step catalysed by PDE4D [PMID 1677768, 2001286, 2114169, 3104109, 6328915, 7589461 and 28 more].
ADSL catalyses a step that precedes the step catalysed by ADSS1, ADSS2, APRT, PAICS, PRPS1L1; AK1 [PMID 1302001, 2004782, 16973378]; AMPD1 [PMID 1302001, 1400401, 1429593, 2004782, 2345176, 8366112 and 3 more]; ATIC [PMID 1302001, 2004782, 8366112, 8567683, 9378707, 10958654 and 5 more].
ADSS1 catalyses a step that precedes the step catalysed by ADSL [PMID 1592113, 8366112, 10958654, 15786719, 16973378]; AMPD1, ATIC, GMPR, HPRT1, IMPDH1, NT5C2, PAICS.
ADSS2 catalyses a step that precedes the step catalysed by ADSL [PMID 1302001, 1592113, 2004782, 2004783, 8366112, 10958654 and 2 more]; AMPD1, ATIC, GMPR, HPRT1, IMPDH1, NT5C2, PAICS.
AK1 catalyses a step that precedes the step catalysed by GUK1, NME6; NT5C2 [PMID 11133996].
AMPD1 catalyses a step that precedes the step catalysed by ADA, ADSL, AK1, APRT, GMPR, GMPS, HPRT1, PRPS1L1; ADSS1 [PMID 1429593, 1592113, 9857047, 15786719]; ADSS2 [PMID 1400401, 1429593, 1592113, 2004783, 2345176, 9857047 and 1 more]; ATIC [PMID 1400401, 2345176, 9378707, 11948179, 14966129]; IMPDH1 [PMID 1400401, 1429593, 2345176, 2902093, 7763314, 7903306 and 2 more]; NT5C2 [PMID 1383219, 1400401, 1429593, 2159925, 2345176, 2549385 and 7 more].
APRT catalyses a step that precedes the step catalysed by ADSL, ATIC, GDA, GMPR, GUK1, HPRT1, PNP, PPAT, PRPS1L1; AK1 [PMID 7056730, 14674717, 15196008]; AMPD1 [PMID 457664, 1400401, 1429593, 2345176, 7056730, 9857047 and 3 more]; NT5C2 [PMID 7056730, 11133996, 14674717, 15196008].
ATIC catalyses a step that precedes the step catalysed by ADSL, AMPD1, APRT, GART, HPRT1; ADSS1 [PMID 1592113, 8567683, 11096114, 11948179, 15786719, 18388293]; ADSS2 [PMID 1592113, 2004783, 8567683, 9378707, 11096114, 11948179 and 3 more]; GMPR [PMID 11948179]; IMPDH1 [PMID 2902093, 7763314, 7903306, 8567683, 9378707, 11096114 and 4 more]; NT5C2 [PMID 1383219, 2159925, 2549385, 2848805, 8567683, 9378707 and 9 more].
ENTPD8 catalyses a step that precedes the step catalysed by ADSS1, ADSS2, AMPD1, ATIC, GMPR, HPRT1, IMPDH1, NT5C2.
GART catalyses a step that precedes the step catalysed by ATIC; PFAS [PMID 2147474, 8110788, 11381136, 12450384, 18388293].
GDA catalyses a step that precedes the step catalysed by ADA, AMPD1, GMPS, HPRT1; GMPR [PMID 2372926, 3966794, 10075721, 20023034]; PNP [PMID 6087295, 9305963, 10075721].
GMPR catalyses a step that precedes the step catalysed by ADA, AMPD1, APRT, GMPS, HPRT1; ADSS1 [PMID 218932, 1592113, 12009299, 15786719, 16359702]; ADSS2 [PMID 218932, 1592113, 8188226, 12009299, 15786719, 16359702]; ATIC [PMID 8188226, 9378707, 11948179, 12009299, 14966129]; GUK1 [PMID 8663313]; IMPDH1 [PMID 218932, 7903306, 8188226, 12009299, 16359702, 16464785]; NT5C2 [PMID 218932, 1383219, 2159925, 2549385, 2848805, 8188226 and 7 more].
GMPS catalyses a step that precedes the step catalysed by ADSL, APRT, HPRT1, PPAT, PRPS1L1; AK1 [PMID 8089153]; AMPD1 [PMID 1400401, 1429593, 2345176, 7706277, 8089153, 9857047 and 1 more]; GMPR [PMID 218932, 7706277, 8089153, 8188226, 12009299, 16359702]; GUK1 [PMID 197968, 211390, 8089153, 8663313, 17277075, 23816837]; NT5C2 [PMID 8089153, 8450671, 10766785, 11133996].
Each of GUCY1A2, GUCY1B1 catalyses a step that precedes the step catalysed by PDE10A [PMID 1352257, 1356371, 7601467, 7761400, 7777544, 7954658 and 31 more].
GUK1 catalyses a step that precedes the step catalysed by APRT, HPRT1; GMPR [PMID 8188226, 12009299]; NME6 [PMID 8663313]; NT5C2 [PMID 8450671, 10899995].
HPRT1 catalyses a step that precedes the step catalysed by ADSS1 [PMID 6093778, 9132023, 15786719]; ADSS2 [PMID 1592113, 2004783, 3008106, 6093778, 6853490, 9132023]; AMPD1, APRT, GDA, GMPS, PNP, PPAT, PRPS1L1; ATIC [PMID 3008106, 6853490, 9378707, 11948179, 14966129]; GMPR [PMID 3008106, 6093778, 6853490, 8188226, 9132023, 12009299]; GUK1 [PMID 3008106, 6853490, 8663313, 9132023]; IMPDH1 [PMID 942489, 2902093, 3008106, 5767308, 6093778, 6853490 and 3 more]; NT5C2 [PMID 3008106, 6093778, 6853490, 8450671, 9132023, 10766785 and 1 more].
IMPDH1 catalyses a step that precedes the step catalysed by GMPS [PMID 942489, 2902093, 7706277, 7763314, 7903306, 8089153 and 2 more]; HPRT1; NT5C2 [PMID 2848805, 2902093, 7763314, 15699053, 16464785].
ITPA catalyses a step that precedes the step catalysed by ADSS1, ADSS2 [PMID 1592113, 11278832, 15786719, 20081199]; AMPD1, APRT, GMPR, GUK1, HPRT1; ATIC [PMID 9378707, 11278832, 11948179, 14966129]; IMPDH1 [PMID 7903306, 11278832, 16464785, 20081199]; NT5C2 [PMID 1383219, 2159925, 2549385, 2848805, 11133996, 11278832 and 8 more].
NME6 catalyses a step that precedes the step catalysed by ADCY2, AK1, GNAS, GUK1, PRPS1L1; ENTPD8 [PMID 31912, 237878, 1968061, 3511062, 4380255, 8981046 and 3 more]; GUCY1A2, GUCY1B1 [PMID 1352257, 7601467, 7761400, 7777544, 7954658, 8838319 and 8 more]; ITPA [PMID 7050910, 10727395, 11278832].
NT5C2 catalyses a step that precedes the step catalysed by ADA [PMID 280136, 2159925, 6947796, 8450671, 11133996, 12381379 and 2 more]; AK1, GUK1; PNP [PMID 114517, 2159925, 2737800, 2848805, 6087295, 8450671 and 8 more].
NUDT2 catalyses a step that precedes the step catalysed by APRT, GMPR, HPRT1; GUK1 [PMID 8663313]; NT5C2 [PMID 7767787, 9479504, 10766785, 11133996].
NUDT5 catalyses a step that precedes the step catalysed by ADSL, APRT; AK1 [PMID 10567213, 10722730, 12717453]; AMPD1 [PMID 1400401, 1429593, 2345176, 9857047, 10567213, 10722730 and 5 more]; PRPS1L1 [PMID 4328836, 17052728, 18462755, 21389046, 25692488, 27257257].
PAICS catalyses a step that precedes the step catalysed by ADSL [PMID 1302001, 2004782, 2183217, 2253271, 8366112, 10958654 and 3 more]; ADSS1; ADSS2 [PMID 1592113].
PDE10A catalyses a step that precedes the step catalysed by APRT, HPRT1; GMPR [PMID 218932, 8188226, 8557689, 8786098, 8884271, 9210593 and 16 more]; GUK1 [PMID 8663313, 8786098, 8884271, 9210593, 9419816, 9624146 and 11 more]; NT5C2 [PMID 8450671, 8786098, 8884271, 9210593, 9419816, 9624146 and 21 more].
PDE4D catalyses a step that precedes the step catalysed by ADSL, APRT, PRPS1L1; AK1 [PMID 8884271, 9210593, 9419816, 10725373, 10872825, 10906126 and 13 more]; AMPD1 [PMID 1400401, 1429593, 2345176, 8562305, 8884271, 9102399 and 26 more].
PFAS catalyses a step that precedes the step catalysed by PPAT.
PNP catalyses a step that precedes the step catalysed by ADA [PMID 6087295, 9305963, 12381379, 15016824]; APRT [PMID 6087295, 9305963, 14674717, 15196008]; GDA [PMID 114517, 2104852, 2372926, 3029074, 3966794, 6087295 and 5 more]; HPRT1 [PMID 114517, 3008106, 6087295, 6093778, 6853490, 9132023 and 3 more]; NT5C2.
PPAT catalyses a step that precedes the step catalysed by APRT, GMPS, HPRT1, PFAS, PRPS1L1; GART [PMID 762062, 2147474, 2183217, 4348202, 4726295, 8106516 and 3 more].
PRPS1L1 catalyses a step that precedes the step catalysed by ADCY2, ADSL, AK1, GNAS; AMPD1 [PMID 1429593, 4328836, 9857047]; APRT [PMID 457664, 865583, 1746557, 3343350, 4328836, 7056730 and 3 more]; HPRT1 [PMID 1282899, 2738157, 4328836, 5767308, 6093778, 6300847 and 3 more]; PPAT [PMID 762062, 4328836, 4348202, 4726295, 8106516, 8380692 and 1 more].
5'-Phosphoribosyl-N-formylglycinamide is consumed under control of PFAS.
water is consumed under control of ATAD1, ENTPD8; ENTPD5 [PMID 8955160, 9676430]; ITPA [PMID 10727395].
ATP is consumed under control of ADCY2 [PMID 7814360, 12834807, 14734786]; ATAD1, GNAS, NME6, PRPS1L1.
Each of glycine, N(1)-(5-phospho-D-ribosyl)glycinamide, 2-formamido-N(1)-(5-phospho-D-ribosyl)acetamidine is consumed under control of GART.
10-formyltetrahydrofolic acid is consumed under control of ATIC, GART.
5'-xanthylic acid is consumed under control of GMPS, HPRT1, NT5C2.
P(1),P(4)-bis(5'-guanosyl) tetraphosphate is consumed under control of NUDT2 [PMID 7487923, 15596429].
N(6)-(1,2-dicarboxyethyl)-AMP is consumed under control of ADSL, ADSS1, ADSS2.
GTP is consumed under control of ENTPD8, GUCY1A2, ITPA, NME6; GUCY1B1 [PMID 22171090].
L-glutamic acid is consumed under control of PPAT.
adenosine 5'-monophosphate is consumed under control of ADSL, AK1, APRT, ENTPD5, PRPS1L1; AMPD1 [PMID 1400401, 2345176].
ITP is consumed under control of ENTPD8, ITPA, NME6.
ammonia is consumed under control of ADA, AMPD1, GMPR, GMPS.
dADP is consumed under control of AK1, ENTPD5, NME6, RRM1, RRM2.
2'-deoxyguanosine 5'-monophosphate is consumed under control of DGUOK, GUK1, NT5C2.
guanine is consumed under control of APRT; GDA [PMID 2372926, 3966794, 10075721, 19470646]; HPRT1 [PMID 1282899, 2738157, 3008106, 6300847, 6853490, 9132023 and 2 more]; PNP [PMID 6087295, 9305963].
dATP is consumed under control of NME6.
Each of alpha-D-ribose 1-phosphate, 2-deoxy-D-ribofuranose 1-phosphate is consumed under control of PNP.
adenosine is consumed under control of ADA [PMID 2166947, 2783588, 3182793, 6947796, 12381379, 15016824 and 2 more]; PNP [PMID 6087295, 9305963].
adenine is consumed under control of APRT [PMID 457664, 865583, 1746557, 3343350, 7056730, 7915931 and 4 more]; PNP [PMID 6087295, 9305963].
guanosine is consumed under control of PNP [PMID 114517, 1384322, 2104852, 3029074, 6087295, 6771276 and 1 more].
ADP is consumed under control of ENTPD5 [PMID 8955160, 9676430]; GUK1, NME6.
ADP-D-ribose is consumed under control of NUDT5.
L-aspartic acid is consumed under control of ADSS1, ADSS2, PAICS.
5-O-phosphono-alpha-D-ribofuranosyl diphosphate is consumed under control of APRT, HPRT1, PPAT, PRPS1L1.
2'-deoxyguanosine is consumed under control of DGUOK [PMID 2845866, 6295492, 8692979, 11427893]; NT5C2; PNP [PMID 1384322, 2104852, 3029074, 6087295, 6771276, 9305963 and 1 more].
IMP is consumed under control of ADSS1, ADSS2, AMPD1, ATIC, GMPR, HPRT1, IMPDH1, NT5C2.
2'-deoxyadenosine is consumed under control of ADA [PMID 2166947, 2783588, 3182793, 6947796, 12381379, 15016824]; NT5C2; PNP [PMID 6087295, 9305963].
guanosine 5'-monophosphate is consumed under control of APRT, GMPR, GUK1, HPRT1, NT5C2.
hypoxanthine is consumed under control of HPRT1 [PMID 1282899, 2738157, 3008106, 6093778, 6300847, 6853490 and 3 more]; PNP [PMID 6087295, 9305963, 14706628]; XDH [PMID 2610112, 7929072, 8670112, 17301077, 18538891, 18538892 and 1 more].
3',5'-cyclic AMP is consumed under control of PDE4D.
GDP is consumed under control of ENTPD5, GUK1, NME6.
inosine is consumed under control of PNP [PMID 114517, 1384322, 2104852, 3029074, 6087295, 6771276 and 2 more].
9H-xanthine is consumed under control of HPRT1; PNP [PMID 6087295, 9305963]; XDH [PMID 6094556, 8670112, 12637268, 17301077, 23203137].
2'-deoxyadenosine 5'-monophosphate is consumed under control of AK1, NT5C2.
IDP is consumed under control of ENTPD8, NME6.
fumaric acid is consumed under control of ADSL.
L-glutamine is consumed under control of PFAS; PPAT [PMID 8106516, 8380692, 9108165].
xanthosine is consumed under control of PNP [PMID 6087295, 9305963, 12180982].
SAICAR is consumed under control of ADSL, PAICS.
phosphate(3-) is consumed under control of ENTPD5.
Each of 5-formamido-1-(5-phospho-D-ribosyl)imidazole-4-carboxamide, 5,6,7,8-tetrahydrofolic acid is consumed under control of ATIC.
AICA ribonucleotide is consumed under control of ADSL, APRT, ATIC.
5-aminoimidazole-4-carboxamide is consumed under control of APRT.
2',3'-cyclic GMP is consumed under control of PDE10A.
Each of 5-amino-1-(5-phospho-D-ribosyl)imidazole-4-carboxylic acid, 5-amino-1-(5-phospho-D-ribosyl)imidazole is consumed under control of PAICS.
dGDP is consumed under control of GUK1, NME6, RRM1, RRM2.
2'-deoxyinosine is consumed under control of ADA; PNP [PMID 1384322, 2104852, 3029074, 6087295, 6771276, 9305963 and 2 more].
5-phospho-beta-D-ribosylamine is consumed under control of GART, PPAT.
D-ribofuranose 5-phosphate is consumed under control of PRPS1L1.
5'-Phosphoribosyl-N-formylglycinamide is used to produce 2-formamido-N(1)-(5-phospho-D-ribosyl)acetamidine, L-glutamic acid.
water is used to produce adenosine 5'-monophosphate [PMID 8955160, 9676430]; ADP, GDP, guanosine 5'-monophosphate, phosphate(3-), phosphoric acid.
ATP is used to produce 5-O-phosphono-alpha-D-ribofuranosyl diphosphate, ADP, GTP, adenosine 5'-monophosphate, diphosphate(4-), phosphoric acid; 3',5'-cyclic AMP [PMID 6285339, 7814360, 12724328, 12834807, 14734786, 15521361].
glycine is used to produce N(1)-(5-phospho-D-ribosyl)glycinamide.
10-formyltetrahydrofolic acid is used to produce 5'-Phosphoribosyl-N-formylglycinamide, 5,6,7,8-tetrahydrofolic acid, 5-formamido-1-(5-phospho-D-ribosyl)imidazole-4-carboxamide.
5'-xanthylic acid is used to produce 5-O-phosphono-alpha-D-ribofuranosyl diphosphate, 9H-xanthine, adenosine 5'-monophosphate, guanosine 5'-monophosphate, xanthosine.
Each of P(1),P(4)-bis(5'-guanosyl) tetraphosphate, 2',3'-cyclic GMP is used to produce guanosine 5'-monophosphate.
N(6)-(1,2-dicarboxyethyl)-AMP is used to produce IMP, L-aspartic acid, adenosine 5'-monophosphate, fumaric acid.
GTP is used to produce 2',3'-cyclic GMP, ATP, guanosine 5'-monophosphate, phosphate(3-); GDP [PMID 8774883, 11604548, 15780592, 17097148, 17604717, 18466115 and 2 more].
L-glutamic acid is used to produce 5-O-phosphono-alpha-D-ribofuranosyl diphosphate, L-glutamine.
adenosine 5'-monophosphate is used to produce 5-O-phosphono-alpha-D-ribofuranosyl diphosphate, ATP, D-ribofuranose 5-phosphate, IMP, N(6)-(1,2-dicarboxyethyl)-AMP, ammonia, water; adenine [PMID 692402, 6778226]; ADP [PMID 195572, 8843353, 9434148, 11485571].
ITP is used to produce ATP, IDP, IMP.
ammonia is used to produce 2'-deoxyadenosine, adenosine 5'-monophosphate, guanosine 5'-monophosphate.
dADP is used to produce 2'-deoxyadenosine 5'-monophosphate, ATP, dATP.
2'-deoxyguanosine 5'-monophosphate is used to produce 2'-deoxyguanosine, ATP, dGDP.
guanine is used to produce ammonia, guanosine 5'-monophosphate; 2'-deoxyguanosine, guanosine [PMID 2104852, 3029074, 6087295, 6771276, 9305963]; 9H-xanthine [PMID 10075721, 19470646].
dATP is used to produce ATP, dADP.
alpha-D-ribose 1-phosphate is used to produce adenosine, guanosine, inosine, xanthosine.
adenosine is used to produce ammonia [PMID 15926889, 20147294]; alpha-D-ribose 1-phosphate; adenine [PMID 6087295, 9305963]; inosine [PMID 3182793, 12381379, 15016824, 15926889, 20147294].
adenine is used to produce adenosine 5'-monophosphate [PMID 692402, 6778226, 14674717, 15196008]; 2'-deoxyadenosine, adenosine [PMID 6087295, 9305963].
guanosine is used to produce guanine [PMID 2104852, 3029074, 6087295, 6771276, 9305963]; alpha-D-ribose 1-phosphate.
ADP is used to produce ATP, guanosine 5'-monophosphate; adenosine 5'-monophosphate [PMID 195572, 8843353, 8955160, 9434148, 9676430, 11278936 and 1 more].
ADP-D-ribose is used to produce D-ribofuranose 5-phosphate, adenosine 5'-monophosphate.
Each of L-aspartic acid, fumaric acid is used to produce N(6)-(1,2-dicarboxyethyl)-AMP, SAICAR.
5-O-phosphono-alpha-D-ribofuranosyl diphosphate is used to produce 5'-xanthylic acid, 5-phospho-beta-D-ribosylamine, AICA ribonucleotide, ATP, D-ribofuranose 5-phosphate, IMP, L-glutamic acid, adenosine 5'-monophosphate, guanosine 5'-monophosphate.
2'-deoxyguanosine is used to produce 2'-deoxyguanosine 5'-monophosphate, 2-deoxy-D-ribofuranose 1-phosphate; guanine [PMID 2104852, 3029074, 6087295, 6771276, 9305963].
IMP is used to produce 5'-xanthylic acid, 5-O-phosphono-alpha-D-ribofuranosyl diphosphate, 5-formamido-1-(5-phospho-D-ribosyl)imidazole-4-carboxamide, N(6)-(1,2-dicarboxyethyl)-AMP, adenosine 5'-monophosphate, guanosine 5'-monophosphate, hypoxanthine, inosine.
2'-deoxyadenosine is used to produce 2'-deoxyadenosine 5'-monophosphate, 2-deoxy-D-ribofuranose 1-phosphate, ammonia; adenine [PMID 6087295, 9305963]; 2'-deoxyinosine [PMID 3182793, 12381379, 15016824].
guanosine 5'-monophosphate is used to produce 5-O-phosphono-alpha-D-ribofuranosyl diphosphate, ADP, GDP, IMP, ammonia, guanine, guanosine.
hypoxanthine is used to produce hydrogen peroxide [PMID 1643670, 3010873, 8343533, 8670112, 11993848, 17301077 and 3 more]; IMP; 2'-deoxyinosine, inosine [PMID 2104852, 3029074, 6087295, 6771276, 9305963, 14706628]; 9H-xanthine [PMID 1643670, 2713424, 3010873, 8248161, 8343533, 8670112 and 5 more].
3',5'-cyclic AMP is used to produce adenosine 5'-monophosphate.
GDP is used to produce ADP, ATP, guanosine 5'-monophosphate; GTP [PMID 9853756, 11752597, 17084085].
inosine is used to produce alpha-D-ribose 1-phosphate; hypoxanthine [PMID 2104852, 3029074, 6087295, 6771276, 9305963, 14706628].
9H-xanthine is used to produce 5'-xanthylic acid; 7,9-dihydro-1H-purine-2,6,8(3H)-trione [PMID 1643670, 8343533, 8670112, 11246119, 12632927, 12637268 and 5 more]; xanthosine [PMID 6087295, 9305963].
2'-deoxyadenosine 5'-monophosphate is used to produce 2'-deoxyadenosine, dADP.
IDP is used to produce IMP, ITP.
L-glutamine is used to produce 2-formamido-N(1)-(5-phospho-D-ribosyl)acetamidine, 5-phospho-beta-D-ribosylamine, L-glutamic acid.
xanthosine is used to produce alpha-D-ribose 1-phosphate; 9H-xanthine [PMID 6087295, 9305963].
SAICAR is used to produce 5-amino-1-(5-phospho-D-ribosyl)imidazole-4-carboxylic acid, AICA ribonucleotide, ATP, L-aspartic acid, fumaric acid.
N(1)-(5-phospho-D-ribosyl)glycinamide is used to produce 5'-Phosphoribosyl-N-formylglycinamide, 5,6,7,8-tetrahydrofolic acid.
phosphate(3-) is used to produce dATP.
5-formamido-1-(5-phospho-D-ribosyl)imidazole-4-carboxamide is used to produce 10-formyltetrahydrofolic acid, AICA ribonucleotide, IMP.
AICA ribonucleotide is used to produce 5,6,7,8-tetrahydrofolic acid, 5-O-phosphono-alpha-D-ribofuranosyl diphosphate, 5-aminoimidazole-4-carboxamide, 5-formamido-1-(5-phospho-D-ribosyl)imidazole-4-carboxamide, SAICAR.
2-formamido-N(1)-(5-phospho-D-ribosyl)acetamidine is used to produce 5-amino-1-(5-phospho-D-ribosyl)imidazole.
5-aminoimidazole-4-carboxamide is used to produce AICA ribonucleotide.
5,6,7,8-tetrahydrofolic acid is used to produce 10-formyltetrahydrofolic acid, AICA ribonucleotide.
5-amino-1-(5-phospho-D-ribosyl)imidazole-4-carboxylic acid is used to produce 5-amino-1-(5-phospho-D-ribosyl)imidazole, SAICAR.
2-deoxy-D-ribofuranose 1-phosphate is used to produce 2'-deoxyadenosine, 2'-deoxyguanosine, 2'-deoxyinosine.
5-amino-1-(5-phospho-D-ribosyl)imidazole is used to produce 5-amino-1-(5-phospho-D-ribosyl)imidazole-4-carboxylic acid.
dGDP is used to produce 2'-deoxyguanosine 5'-monophosphate, ATP, dGTP.
2'-deoxyinosine is used to produce 2'-deoxyadenosine, 2-deoxy-D-ribofuranose 1-phosphate; hypoxanthine [PMID 2104852, 3029074, 6087295, 6771276, 9305963, 14706628].
5-phospho-beta-D-ribosylamine is used to produce 5-O-phosphono-alpha-D-ribofuranosyl diphosphate, L-glutamine, N(1)-(5-phospho-D-ribosyl)glycinamide.
D-ribofuranose 5-phosphate is used to produce 5-O-phosphono-alpha-D-ribofuranosyl diphosphate, adenosine 5'-monophosphate.
ADA controls production of 2'-deoxyadenosine, ammonia; inosine [PMID 3182793, 6947796, 12381379, 15016824, 16221767]; 2'-deoxyinosine [PMID 3182793, 6947796, 12381379, 15016824].
ADCY2 controls production of 3',5'-cyclic AMP [PMID 7814360, 12834807, 14734786]; diphosphate(4-).
ADSL controls production of AICA ribonucleotide, N(6)-(1,2-dicarboxyethyl)-AMP, SAICAR, fumaric acid; adenosine 5'-monophosphate [PMID 1302001, 2004782].
Each of ADSS1, ADSS2 controls production of IMP, L-aspartic acid, N(6)-(1,2-dicarboxyethyl)-AMP.
AK1 controls production of 2'-deoxyadenosine 5'-monophosphate, ADP, dADP.
AMPD1 controls production of IMP, adenosine 5'-monophosphate, ammonia.
APRT controls production of adenosine 5'-monophosphate [PMID 14674717, 15196008]; 5-O-phosphono-alpha-D-ribofuranosyl diphosphate, 5-aminoimidazole-4-carboxamide, AICA ribonucleotide, adenine, guanine, guanosine 5'-monophosphate.
ATAD1 controls production of ADP, phosphoric acid.
ATIC controls production of 10-formyltetrahydrofolic acid, 5,6,7,8-tetrahydrofolic acid, 5-formamido-1-(5-phospho-D-ribosyl)imidazole-4-carboxamide, AICA ribonucleotide, IMP.
DGUOK controls production of 2'-deoxyguanosine, 2'-deoxyguanosine 5'-monophosphate.
ENTPD5 controls production of ADP, dATP, guanosine 5'-monophosphate, water; adenosine 5'-monophosphate [PMID 8955160, 9676430].
ENTPD8 controls production of GDP, IDP, IMP, phosphate(3-).
GART controls production of 5'-Phosphoribosyl-N-formylglycinamide, 5,6,7,8-tetrahydrofolic acid, 5-amino-1-(5-phospho-D-ribosyl)imidazole, N(1)-(5-phospho-D-ribosyl)glycinamide.
GDA controls production of ammonia; 9H-xanthine [PMID 2372926, 3966794, 10075721, 19470646].
GMPR controls production of IMP, ammonia, guanosine 5'-monophosphate.
GMPS controls production of adenosine 5'-monophosphate [PMID 4073493]; guanosine 5'-monophosphate.
GNAS controls production of 3',5'-cyclic AMP [PMID 11895442, 12724320, 15598656]; diphosphate(4-).
Each of GUCY1A2, GUCY1B1 controls production of 2',3'-cyclic GMP.
GUK1 controls production of 2'-deoxyguanosine 5'-monophosphate, ADP, GDP, dGDP, guanosine 5'-monophosphate.
HPRT1 controls production of 5'-xanthylic acid, 5-O-phosphono-alpha-D-ribofuranosyl diphosphate, 9H-xanthine, IMP, guanine, guanosine 5'-monophosphate, hypoxanthine.
IMPDH1 controls production of 5'-xanthylic acid.
ITPA controls production of IMP, guanosine 5'-monophosphate.
NME6 controls production of ADP, ATP, GDP, GTP, IDP, ITP, dADP, dATP, dGTP.
NT5C2 controls production of 2'-deoxyadenosine 5'-monophosphate, 2'-deoxyguanosine 5'-monophosphate; guanosine [PMID 2157703, 2848805, 8450671, 10681516, 10766785, 11083867 and 2 more]; 2'-deoxyguanosine [PMID 2157703, 2848805, 10681516, 10766785, 10899995, 11083867 and 2 more]; 2'-deoxyadenosine [PMID 8450671]; inosine [PMID 1383219, 2157703, 2159925, 2549385, 2848805, 10681516 and 7 more]; xanthosine [PMID 2848805, 15699053].
Each of NUDT2, PDE10A controls production of guanosine 5'-monophosphate.
NUDT5 controls production of adenosine 5'-monophosphate [PMID 10567213, 10722730, 12717453]; D-ribofuranose 5-phosphate.
PAICS controls production of 5-amino-1-(5-phospho-D-ribosyl)imidazole, 5-amino-1-(5-phospho-D-ribosyl)imidazole-4-carboxylic acid, L-aspartic acid, SAICAR.
PDE4D controls production of adenosine 5'-monophosphate [PMID 8884271, 9210593, 9419816, 10725373, 10872825, 10906126 and 13 more].
PFAS controls production of 2-formamido-N(1)-(5-phospho-D-ribosyl)acetamidine, L-glutamic acid.
PNP controls production of guanine [PMID 114517, 2104852, 3029074, 6087295, 6771276, 9305963 and 1 more]; 2-deoxy-D-ribofuranose 1-phosphate, alpha-D-ribose 1-phosphate; 2'-deoxyadenosine, 2'-deoxyguanosine, adenine, adenosine, guanosine, xanthosine [PMID 6087295, 9305963]; hypoxanthine [PMID 114517, 2104852, 3029074, 6087295, 6771276, 9305963 and 2 more]; 2'-deoxyinosine, inosine [PMID 6087295, 9305963, 14706628]; 9H-xanthine [PMID 6087295, 9305963, 12180982].
PPAT controls production of 5-O-phosphono-alpha-D-ribofuranosyl diphosphate, 5-phospho-beta-D-ribosylamine, L-glutamic acid, L-glutamine.
PRPS1L1 controls production of 5-O-phosphono-alpha-D-ribofuranosyl diphosphate, ATP, D-ribofuranose 5-phosphate, adenosine 5'-monophosphate.
Each of RRM1, RRM2 controls production of dADP, dGDP.
XDH controls production of hydrogen peroxide [PMID 6094556, 8670112, 12637268, 17301077, 18538891, 18538892 and 1 more]; 9H-xanthine [PMID 2610112, 8670112, 17301077, 18538891, 18538892, 23203137]; 7,9-dihydro-1H-purine-2,6,8(3H)-trione [PMID 6094556, 8670112, 9091892, 12637268, 17301077, 19158351 and 2 more].
5'-Phosphoribosyl-N-formylglycinamide reacts with L-glutamine.
water reacts with ADP, ATP, GDP, GTP.
ATP reacts with D-ribofuranose 5-phosphate, GDP.
glycine reacts with 5-phospho-beta-D-ribosylamine.
10-formyltetrahydrofolic acid reacts with AICA ribonucleotide, N(1)-(5-phospho-D-ribosyl)glycinamide.
5'-xanthylic acid reacts with ammonia, diphosphate(4-).
Each of N(6)-(1,2-dicarboxyethyl)-AMP, adenosine, guanosine, 2'-deoxyguanosine, inosine, xanthosine reacts with phosphate(3-).
Each of GTP, ITP, 2'-deoxyguanosine 5'-monophosphate, dATP reacts with ADP.
L-glutamic acid reacts with 5-phospho-beta-D-ribosylamine, diphosphate(4-).
adenosine 5'-monophosphate reacts with 5-O-phosphono-alpha-D-ribofuranosyl diphosphate, diphosphate(4-), fumaric acid, phosphoric acid.
ammonia reacts with 2'-deoxyinosine, IMP.
dADP reacts with ADP, phosphate(3-).
guanine reacts with 2-deoxy-D-ribofuranose 1-phosphate, 5-O-phosphono-alpha-D-ribofuranosyl diphosphate, alpha-D-ribose 1-phosphate.
alpha-D-ribose 1-phosphate reacts with 9H-xanthine, adenine, hypoxanthine.
carbon dioxide reacts with 5-amino-1-(5-phospho-D-ribosyl)imidazole.
adenine reacts with 2-deoxy-D-ribofuranose 1-phosphate, 5-O-phosphono-alpha-D-ribofuranosyl diphosphate.
ADP reacts with GDP, SAICAR, dGDP.
L-aspartic acid reacts with 5-amino-1-(5-phospho-D-ribosyl)imidazole-4-carboxylic acid, IMP.
5-O-phosphono-alpha-D-ribofuranosyl diphosphate reacts with 5-aminoimidazole-4-carboxamide, 9H-xanthine, L-glutamine, hypoxanthine.
Each of IMP, guanosine 5'-monophosphate reacts with diphosphate(4-).
2'-deoxyadenosine reacts with phosphate(3-), phosphoric acid.
hypoxanthine reacts with 2-deoxy-D-ribofuranose 1-phosphate.
fumaric acid reacts with AICA ribonucleotide.
SAICAR reacts with phosphoric acid.
diphosphate(4-) reacts with 5-phospho-beta-D-ribosylamine, AICA ribonucleotide.
phosphate(3-) reacts with 2'-deoxyinosine.
5-formamido-1-(5-phospho-D-ribosyl)imidazole-4-carboxamide reacts with 5,6,7,8-tetrahydrofolic acid.
Found in complexes with one another: GUCY1A2, GUCY1B1 [PMID 1683630, 2466984, 14681455, 23505436].
Found in complexes with one another: RRM1, RRM2 [PMID 14681455, 18997010, 24600515].

Genes (42): ADA, ADCY2, ADSL, ADSS1, ADSS2, AK1, AMPD1, APRT, ATAD1, ATIC, DGUOK, ENTPD5, ENTPD8, GART, GDA, GMPR, GMPS, GNAS, GUCY1A2, GUCY1B1, GUK1, HPRT1, IMPDH1, ITPA, NME6, NT5C2, NUDT2, NUDT5, PAICS, PDE10A, PDE4D, PFAS, PNP, PPAT, PRKAR1A, PRKAR1B, PRKAR2A, PRKAR2B, PRPS1L1, RRM1, RRM2, XDH
Small molecules (61): 10-formyltetrahydrofolic acid; 2',3'-cyclic GMP; 2'-deoxyadenosine; 2'-deoxyadenosine 5'-monophosphate; 2'-deoxyguanosine; 2'-deoxyguanosine 5'-monophosphate; 2'-deoxyinosine; 2-deoxy-D-ribofuranose 1-phosphate; 2-formamido-N(1)-(5-phospho-D-ribosyl)acetamidine; 3',5'-cyclic AMP; 5'-Phosphoribosyl-N-formylglycinamide; 5'-xanthylic acid; 5,6,7,8-tetrahydrofolic acid; 5-O-phosphono-alpha-D-ribofuranosyl diphosphate; 5-amino-1-(5-phospho-D-ribosyl)imidazole; 5-amino-1-(5-phospho-D-ribosyl)imidazole-4-carboxylic acid; 5-aminoimidazole-4-carboxamide; 5-formamido-1-(5-phospho-D-ribosyl)imidazole-4-carboxamide; 5-phospho-beta-D-ribosylamine; 7,9-dihydro-1H-purine-2,6,8(3H)-trione; 9H-xanthine; ADP; ADP-D-ribose; AICA ribonucleotide; ATP; D-ribofuranose 5-phosphate; GDP; GTP; IDP; IMP; ITP; L-aspartic acid; L-glutamic acid; L-glutamine; N(1)-(5-phospho-D-ribosyl)glycinamide; N(6)-(1,2-dicarboxyethyl)-AMP; P(1),P(4)-bis(5'-guanosyl) tetraphosphate; SAICAR; adenine; adenosine; adenosine 5'-monophosphate; alpha-D-ribose 1-phosphate; ammonia; carbon dioxide; dADP; dATP; dGDP; dGTP; diphosphate(4-); fumaric acid; glycine; guanine; guanosine; guanosine 5'-monophosphate; hydrogen peroxide; hypoxanthine; inosine; phosphate(3-); phosphoric acid; water; xanthosine